Pathway figure: Cellular metabolism of activated conventional T cells and homeostatic Treg cells
Paper: T cell metabolism in homeostasis and cancer immunity. Jun Wei, et al. Curr Opin Biotechnol. ;68:240-250. PMC8137568, F1

Caption: a. Upon their activation, conventional T cells upregulate the metabolic pathways of aerobic glycolysis, glutaminolysis, and lipid synthesis. They also increase mitochondria biogenesis to upregulate mitochondria-associated metabolic processes, including oxidative phosphorylation (OXPHOS), the tricarboxylic acid (TCA) cycle, and the methionine- and serine-dependent one-carbon metabolism pathway that is necessary for epigenetic programming and redox balance. Extracellular nutrients, including glucose, glutamine, methionine, and serine, are crucial for the induction of these different metabolic programs. Glucose metabolism can also support serine synthesis via its metabolic 3-phosphoglycerate (3PG). Fatty acids can also be used as a fuel source for OXPHOS in subsets of activated T cells. b. Mitochondrial biogenesis and OXPHOS, as well as lipid synthesis, are crucial for maintaining Treg cell functional activation and proliferation. These metabolic processes are activated downstream of mechanistic target of rapamycin complex 1 (mTORC1) signaling, which is induced by TCR engagement in the presence of the amino acids, leucine and arginine. Notably, excessive mitochondrial ROS (mtROS) production reduces Treg cell survival. Furthermore, excessive levels of anabolic metabolism (e.g. mitochondrial oxidative respiration or aerobic glycolysis), as a consequence of increased mTOR signaling, dampens Treg cell lineage stability. Treg cell stability can be counteracted by certain metabolites, including glutathione (GSH) that limits serine uptake and serine-induced mTORC1 activation in Treg cells.
